Reaction catalysed:
- sn-glycerol 3-phosphocholine + H2O = phosphocholine + glycerol + H(+)
Rhea reactions: sn-glycerol 3-phosphocholine + H2O = phosphocholine + glycerol + H(+) (RHEA:19545)
Cofactors recorded on its proteins: Zn(2+) (8)

Swiss-Prot proteins (8 in 8 organisms):
- Bos taurus (Bovine): ENPP6 (F1N5C8)
- Danio rerio (Zebrafish) (Brachydanio rerio): enpp6 (Q5BKW7)
- Homo sapiens (Human): ENPP6 (Q6UWR7)
- Mus musculus (Mouse): Enpp6 (Q8BGN3)
- Pongo abelii (Sumatran orangutan) (Pongo pygmaeus abelii): ENPP6 (Q5RB45)
- Rattus norvegicus (Rat): Enpp6 (B0BND0)
- Sus scrofa (Pig): ENPP6 (Q58D68)
- Xenopus laevis (African clawed frog): enpp6 (Q6DDP3)

This is EC 3.1.4.38, glycerophosphocholine cholinephosphodiesterase.
Class: Hydrolases (EC 3.-.-.-) > Acting on ester bonds (EC 3.1.-.-) > Phosphoric diester hydrolases (EC 3.1.4.-)
Comments:
- No activity on sn-3-glycerophosphoethanolamine.
